Adseverin (gene SCIN, UniProt Q9Y6U3, HMDBP10991, locus 7p21.3); also called Scinderin

Organism: Homo sapiens
Location: Cytoplasm; cytoskeleton
General function: Involved in actin binding
Specific function: Ca(2+)-dependent actin filament-severing protein that is presumed to have a regulatory function in exocytosis by affecting the organization of the microfilament network underneath the plasma membrane. In vitro, also has barbed end capping and nucleating activities in the presence of Ca(2+)
Domains: Gelsolin (PF00626)

Associated metabolites:
PS(16:0/16:0); PS(18:0/18:1(9Z)); PS(18:0/20:0); PS(18:0/20:4(8Z,11Z,14Z,17Z)); PS(18:0/22:5(7Z,10Z,13Z,16Z,19Z)); PS(18:0/22:6(4Z,7Z,10Z,13Z,16Z,19Z)); PS(14:0/14:0); PS(14:0/14:1(9Z)); PS(14:0/16:0); PS(14:0/16:1(9Z)); PS(14:0/18:0); PS(14:0/18:1(9Z)); PS(14:0/18:2(9Z,12Z)); PS(14:0/18:3(9Z,12Z,15Z)); PS(14:0/20:3(8Z,11Z,14Z)); PS(14:0/20:4(5Z,8Z,11Z,14Z)); PS(14:0/22:6(4Z,7Z,10Z,13Z,16Z,19Z)); PS(14:1(9Z)/14:0); PS(14:1(9Z)/14:1(9Z)); PS(14:1(9Z)/16:0); PS(14:1(9Z)/16:1(9Z)); PS(14:1(9Z)/18:0); PS(14:1(9Z)/18:1(9Z)); PS(14:1(9Z)/18:2(9Z,12Z)); PS(14:1(9Z)/18:3(9Z,12Z,15Z)); PS(14:1(9Z)/20:3(8Z,11Z,14Z)); PS(14:1(9Z)/20:4(5Z,8Z,11Z,14Z)); PS(14:1(9Z)/22:6(4Z,7Z,10Z,13Z,16Z,19Z)); PS(16:0/14:0); PS(16:0/14:1(9Z)); PS(16:0/16:1(9Z)); PS(16:0/18:0); PS(16:0/18:1(9Z)); PS(16:0/18:2(9Z,12Z)); PS(16:0/18:3(9Z,12Z,15Z)); PS(16:0/20:3(8Z,11Z,14Z)); PS(16:0/20:4(5Z,8Z,11Z,14Z)); PS(16:0/22:6(4Z,7Z,10Z,13Z,16Z,19Z)); PS(16:1(9Z)/14:0); PS(16:1(9Z)/14:1(9Z)); PS(16:1(9Z)/16:0); PS(16:1(9Z)/16:1(9Z)); PS(16:1(9Z)/18:0); PS(16:1(9Z)/18:1(9Z)); PS(16:1(9Z)/18:2(9Z,12Z)); PS(16:1(9Z)/18:3(9Z,12Z,15Z)); PS(16:1(9Z)/20:3(8Z,11Z,14Z)); PS(16:1(9Z)/20:4(5Z,8Z,11Z,14Z)); PS(16:1(9Z)/22:6(4Z,7Z,10Z,13Z,16Z,19Z)); PS(18:0/14:0); PS(18:0/14:1(9Z)); PS(18:0/16:0); PS(18:0/16:1(9Z)); PS(18:0/18:0); PS(18:0/18:2(9Z,12Z)); PS(18:0/18:3(9Z,12Z,15Z)); PS(18:0/20:3(8Z,11Z,14Z)); PS(18:0/20:4(5Z,8Z,11Z,14Z)); PS(18:1(9Z)/14:0); PS(18:1(9Z)/14:1(9Z)); PS(18:1(9Z)/16:0); PS(18:1(9Z)/16:1(9Z)); PS(18:1(9Z)/18:0); PS(18:1(9Z)/18:1(9Z)); PS(18:1(9Z)/18:2(9Z,12Z)); PS(18:1(9Z)/18:3(9Z,12Z,15Z)); PS(18:1(9Z)/20:3(8Z,11Z,14Z)); PS(18:1(9Z)/20:4(5Z,8Z,11Z,14Z)); PS(18:1(9Z)/22:6(4Z,7Z,10Z,13Z,16Z,19Z)); PS(18:2(9Z,12Z)/14:0); PS(18:2(9Z,12Z)/14:1(9Z)); PS(18:2(9Z,12Z)/16:0); PS(18:2(9Z,12Z)/16:1(9Z)); PS(18:2(9Z,12Z)/18:0); PS(18:2(9Z,12Z)/18:1(9Z)); PS(18:2(9Z,12Z)/18:2(9Z,12Z)); PS(18:2(9Z,12Z)/18:3(9Z,12Z,15Z)); PS(18:2(9Z,12Z)/20:3(8Z,11Z,14Z)); PS(18:2(9Z,12Z)/20:4(5Z,8Z,11Z,14Z)); PS(18:2(9Z,12Z)/22:6(4Z,7Z,10Z,13Z,16Z,19Z)); PS(18:3(9Z,12Z,15Z)/14:0); PS(18:3(9Z,12Z,15Z)/14:1(9Z)); PS(18:3(9Z,12Z,15Z)/16:0); PS(18:3(9Z,12Z,15Z)/16:1(9Z)); PS(18:3(9Z,12Z,15Z)/18:0); PS(18:3(9Z,12Z,15Z)/18:1(9Z)); PS(18:3(9Z,12Z,15Z)/18:2(9Z,12Z)); PS(18:3(9Z,12Z,15Z)/18:3(9Z,12Z,15Z)); PS(18:3(9Z,12Z,15Z)/20:3(8Z,11Z,14Z)); PS(18:3(9Z,12Z,15Z)/20:4(5Z,8Z,11Z,14Z)); PS(18:3(9Z,12Z,15Z)/22:6(4Z,7Z,10Z,13Z,16Z,19Z)); PS(20:3(8Z,11Z,14Z)/14:0); PS(20:3(8Z,11Z,14Z)/14:1(9Z)); PS(20:3(8Z,11Z,14Z)/16:0); PS(20:3(8Z,11Z,14Z)/16:1(9Z)); PS(20:3(8Z,11Z,14Z)/18:0); PS(20:3(8Z,11Z,14Z)/18:1(9Z)); PS(20:3(8Z,11Z,14Z)/18:2(9Z,12Z)); PS(20:3(8Z,11Z,14Z)/18:3(9Z,12Z,15Z)); PS(20:3(8Z,11Z,14Z)/20:3(8Z,11Z,14Z)); PS(20:3(8Z,11Z,14Z)/20:4(5Z,8Z,11Z,14Z)); PS(20:3(8Z,11Z,14Z)/22:6(4Z,7Z,10Z,13Z,16Z,19Z)); PS(20:4(5Z,8Z,11Z,14Z)/14:0); PS(20:4(5Z,8Z,11Z,14Z)/14:1(9Z)); PS(20:4(5Z,8Z,11Z,14Z)/16:0); PS(20:4(5Z,8Z,11Z,14Z)/16:1(9Z)); PS(20:4(5Z,8Z,11Z,14Z)/18:0); PS(20:4(5Z,8Z,11Z,14Z)/18:1(9Z)); PS(20:4(5Z,8Z,11Z,14Z)/18:2(9Z,12Z)); PS(20:4(5Z,8Z,11Z,14Z)/18:3(9Z,12Z,15Z)); PS(20:4(5Z,8Z,11Z,14Z)/20:3(8Z,11Z,14Z)); PS(20:4(5Z,8Z,11Z,14Z)/20:4(5Z,8Z,11Z,14Z)); PS(20:4(5Z,8Z,11Z,14Z)/22:6(4Z,7Z,10Z,13Z,16Z,19Z)); PS(22:6(4Z,7Z,10Z,13Z,16Z,19Z)/14:0); PS(22:6(4Z,7Z,10Z,13Z,16Z,19Z)/14:1(9Z)); PS(22:6(4Z,7Z,10Z,13Z,16Z,19Z)/16:0); PS(22:6(4Z,7Z,10Z,13Z,16Z,19Z)/16:1(9Z)); PS(22:6(4Z,7Z,10Z,13Z,16Z,19Z)/18:0); PS(22:6(4Z,7Z,10Z,13Z,16Z,19Z)/18:1(9Z)); PS(22:6(4Z,7Z,10Z,13Z,16Z,19Z)/18:2(9Z,12Z)); PS(22:6(4Z,7Z,10Z,13Z,16Z,19Z)/18:3(9Z,12Z,15Z)); PS(22:6(4Z,7Z,10Z,13Z,16Z,19Z)/20:3(8Z,11Z,14Z)); PS(22:6(4Z,7Z,10Z,13Z,16Z,19Z)/20:4(5Z,8Z,11Z,14Z)); PS(22:6(4Z,7Z,10Z,13Z,16Z,19Z)/22:6(4Z,7Z,10Z,13Z,16Z,19Z))

Gene Ontology:
Function: binding; protein binding; cytoskeletal protein binding; actin binding

References:
PMID 14702039, PMID 15489334, PMID 12853948, PMID 11572484